A compound

[Properties]
- Formula: C11H17NO7
- Exact mass: 275.1005
- Mol weight: 275.25

[Classification]
- Phytochemical compounds > Amino acid related compounds > Cyanogenic glucosides > Cyanogenic glucosides derived from leucine
- Glycosides > O-glycosides > Cyanogenic glycosides

Name of this compound: Cardiospermin
KEGG compound C08328

[Cross-references]
- CAS: 54525-10-9
- PubChem: 10526
- ChEBI: 3413
- KNApSAcK: C00001440
- J-GLOBAL: J1.361.288I
